kaempferol 3-O-rhamnoside-7-O-glucoside (cpd25006) in ModelSEED biochemistry

formula C27H30O15, charge 0, mass 594.0; SMILES C[C@@H]1O[C@@H](Oc2c(-c3ccc(O)cc3)oc3cc(O[C@@H]4O[C@H](CO)[C@@H](O)[C@H](O)[C@H]4O)cc(O)c3c2=O)[C@H](O)[C@H](O)[C@H]1O; InChIKey MBLYALXOUBKFNE-SOABXMLTSA-N

Synonyms: kaempferol 7-O-beta-D-glucoside-3-O-alpha-L-rhamnoside

MetaCyc CPD-8012

Formed in:
- kaempferol-3-O-rhamnopyranoside + UDP-GLUCOSE <=> UDP + kaempferol 3-O-rhamnoside-7-O-glucoside (rxn24731, EC 2.4.1.-)
- UDP-glucose + kaempferol-3-O-rhamnopyranoside <=> UDP + kaempferol 3-O-rhamnoside-7-O-glucoside (rxn24732, EC 2.4.1.-)